Regulon: BltR regulon
Species: Bacillus subtilis subsp. subtilis str. 168
Database: RegPrecise 3
Biological process: Multidrug resistance
Regulator family: MerR
Regulator locus tag: BSU26580
Regulog: BltR - Bacillales
Regulator type: Transcription factor
Regulation mode: activator
Size: 2 genes in 1 operons
Method: comparative genomics reconstruction; positions are relative to the first gene's start codon

Regulated operons:
- blt-bltD. Site: GACTATACGGTAACCATATACCT at -104 (score 6.6). Genes: blt (BSU26590): Multidrug resistance protein, major facilitator (MFS) superfamily; bltD (BSU26600): Spermine/spermidine acetyltransferase.
